Drug: Tirbanibulin (JAN/USAN/INN)
KEGG drug D11691
Also called: Klisyri (TN)

[Properties]
  Formula: C26H29N3O3
  Exact mass: 431.2209
  Mol weight: 431.53

[Efficacy]
  Antineoplastic, Tubulin polymerization inhibitor, Tyrosine kinase inhibitor

[Diseases]
  Actinic keratosis

[Targets]
  SRC

[Pathways of the targets]
  Gap junction (hsa04540)

[Classification]
  Anatomical Therapeutic Chemical (ATC) classification > D DERMATOLOGICALS > D06 ANTIBIOTICS AND CHEMOTHERAPEUTICS FOR DERMATOLOGICAL USE > D06B CHEMOTHERAPEUTICS FOR TOPICAL USE > D06BX Other chemotherapeutics > D06BX03 Tirbanibulin
  USP drug classification > Dermatological Agents > Dermatological Agents, Other > Warts and Actinic Keratosis Agents > Tirbanibulin
  Target-based classification of drugs > Protein kinases > Non-receptor tyrosine kinases > SRC family > SRC
  Target-based classification of drugs > Not elsewhere classified > Cellular process > Cytoskeleton > TUBB
  New drug approvals in the USA [br08319.html] > New molecular entities and new therapeutic biological products
  New drug approvals in Europe [br08329.html] > European public assessment reports (EPAR) authorised medicine
  New drug approvals in the USA, Europe and Japan [br08328.html] > Approval dates by FDA, EMA and PMDA

[Comment]
  ATC code: D06BX03
  Chemical structure group: DG03082
  Product (DG03082): D11691<US>

[Cross-references]
  CAS: 897016-82-9
  PubChem: 405226557
  PDB-CCD: DN0[PDBj]
